MNXR203536: reaction in the MetaNetX namespace

Reaction: reduced [NADPH--hemoprotein reductase] (MNXM1090405) + (E)-4-coumaraldehyde (MNXM4534) + O2 (MNXM735438) = oxidized [NADPH--hemoprotein reductase] (MNXM1090406) + (E)-caffeyl aldehyde (MNXM4498) + H2O (WATER)
Not balanced or not checked.

The same reaction in each source database:
- Rhea 82263: (E)-4-coumaraldehyde + reduced [NADPH--hemoprotein reductase] + O2 = (E)-caffeyl aldehyde + oxidized [NADPH--hemoprotein reductase] + H2O + H(+)
